Curated chemical-gene interactions, Comparative Toxicogenomics Database
Organism: Xenopus laevis

Interactions in context:
- the compound inhibits the reaction [[6-fluorotestosterone co-treated with Norgestrel] binds to and results in increased activity of AR.L protein] (PMID 33049310)
- the compound binds to and results in decreased activity of ESR2.L protein (PMID 33049310)
- the compound binds to and results in increased activity of THRA.L protein (PMID 33049310)

Compound: Clomiphene (MeSH D002996)
